Chlorophyll biosynthesis (light-independent) in Polytrichum commune (Haircap moss)

Class: Porphyrin-containing compound metabolism

Member: Light-independent protochlorophyllide reductase subunit B, gene chlB, UniProt P37852, EC 1.3.7.7
  chlorophyllide a + oxidized 2[4Fe-4S]-[ferredoxin] + 2 ADP + 2 phosphate = protochlorophyllide a + reduced 2[4Fe-4S]-[ferredoxin] + 2 ATP + 2 H2O [RHEA:28202]
  Cofactors: [4Fe-4S] cluster
  Location: Plastid, chloroplast
